SLITRK2
Organism: Homo sapiens
Identifier: Q9H156
Protein name: SLIT and NTRK-like protein 2

Regulation collected from pathway and interaction resources:
PTPRS (Receptor-type tyrosine-protein phosphatase S) acts on SLITRK2 [Cellinker; PMID 32589946]
E2F4 (Transcription factor E2F4) regulates transcription of SLITRK2 [HTRIdb; PMID 17531812]

Intercellular roles and location: adhesion, cell adhesion, cell surface, cell surface ligand, ligand, plasma membrane, plasma membrane transmembrane, receptor, transmembrane, transmembrane predicted